Toll-like receptor signaling pathway
Rattus norvegicus pathway, WikiPathways WP1309
This pathway was inferred from Homo sapiens pathway WP75(r30264)] with a 80% conversion rate.
Classified as: Toll-like receptor signaling pathway

Toll-like receptors (TLRs) are a critical part of the innate immune response, and are expressed on macrophages and dendritic cells. TLRs are pattern-recognition receptors, and recognize molecules derived from microbes. Once activated, TLRs result in activation of innate immunity by inducing production of proinflammatory cytokines and upregulation of costimulatory molecules
TLR signaling pathways are separated into two groups: a MyD88-dependent pathway that leads to the production of proinflammatory cytokines with quick activation of NFkB and MAPK; and a MyD88-independent pathway associated with the induction of IFN-beta and IFN-inducible genes, and maturation of dendritic cells with slow activation of NFkB and MAPK.

Interactions (the order is not curated; it follows the arrows of the diagram):
1. hsa:23533 hsa:5290 hsa:5291 hsa:5293 hsa:5294 hsa:5295 hsa:5296 hsa:8503 (Pik3r1, Pik3cb, Pik3cg, Pik3r5, Pik3cd, Pik3r3, Pik3r2, PIK3CA) -> hsa:10000 hsa:207 hsa:208 (Akt2, Akt3, Akt1) (dashed line; PPrel; indirect)
2. hsa:10000 hsa:207 hsa:208 (Akt2, Akt3, Akt1) -> hsa:4790 hsa:4791 hsa:5970 (Nfkb1, Rela, Nfkb2) (dashed line; PPrel; indirect)
3. Tlr2 -> Rac1 (PPrel; activation)
4. Tlr2 -> Myd88
5. Rac1 -> Pik3r5 (PPrel; activation)
6. Myd88 -> Fadd (PPrel; activation)
7. Myd88 -> Irak1
8. Fadd -> Casp8 (PPrel; activation)
9. Casp8 -> Apoptosis (dashed line)
10. Lipoprotein -> TLR1
11. Lipoarabinomannan -> Tlr6
12. Tlr2 -> Rac1
13. Ikbkb -> Nfkbia (PPrel; activation)
14. Ikbkb -> Nfkb1
15. Ifnb1 -> hsa:3454 hsa:3455 (Ifnar1, IFNAR2) (PPrel; activation)
16. hsa:3454 hsa:3455 (Ifnar1, IFNAR2) -> Stat1 (PPrel; activation)
17. LPS(G-) -> Cd14
18. Cd14 -> Tlr4 (PPrel; activation)
19. Tlr4 -> Myd88 (PPrel; activation)
20. Tlr4 -> Ticam2 (PPrel; activation)
21. Ticam2 -> TICAM1 (PPrel; activation)
22. TICAM1 -> Ripk1
23. TICAM1 -> Traf3 (PPrel; activation)
24. Traf3 -> Tbk1
25. Tbk1 -> Irf7
26. Irak4 -> Traf6
27. Traf6 -> Map3k7 (PPrel; activation)
28. Traf6 -> Irf5 (PPrel; activation)
29. Map3k7 -> Chuk
30. Map3k7 -> hsa:5606 hsa:5608 (Map2k6, Map2k3) (PPrel; activation)
31. Map3k7 -> Map2k4 (PPrel; activation)
32. Map2k2 -> hsa:5594 hsa:5595 (Mapk3, Mapk1) (PPrel; activation)
33. Map3k8 -> +p (PPrel; activation)
34. hsa:1432 hsa:5600 hsa:5603 hsa:6300 (Mapk12, Mapk14, Mapk13, Mapk11) -> hsa:2353 hsa:3725 (Jun, Fos) (PPrel; activation)
35. Traf6 -> Map3k7
36. Flagellin -> Tlr5
37. Tlr5 -> Myd88 (PPrel; activation)
38. (anti-viral compounds); ssRNA (Imidazoquinolin) -> hsa:51284 hsa:51311 (Tlr7, TLR8)
39. Tlr7 -> Myd88 (PPrel; activation)
40. Myd88 -> Irak1 (PPrel; activation)
41. Myd88 -> Irak4
42. Irak4 -> Traf6 (PPrel; activation)
43. Irak4 -> Irak1 (PPrel; activation)
44. Traf6 -> Irf7 (PPrel; activation)
45. Irak1 -> Irf7 (PPrel; activation)
46. Unmethylated -> TLR9
47. TLR9 -> Myd88
48. Chuk -> Irf7
49. Spp1 -> Irf7
50. dsRNA -> Tlr3
51. Tlr3 -> TICAM1 (PPrel; activation)

Also drawn, without a connecting line: hsa:3592 hsa:3593 (Il12b, Il12a); hsa:3439 hsa:3440 hsa:3441 hsa:3442 hsa:3443 hsa:3444 hsa:3445 hsa:3446 hsa:3447 hsa:3448 hsa:3449 hsa:3451 hsa:3452 (IFNA10, IFNA8, IFNA16, IFNA2, IFNA7, IFNA21, IFNA17, IFNA14, IFNA4, IFNA1 (Ifna5), IFNA13, IFNA5 (Ifna1), IFNA6); Tnf; Il1b; Tollip; Il6; Tirap; Ikbkg; Lbp; IL8; Ccl5; MAP3K7IP1 (Tab1); Map3k7ip2 (Tab2); LY96; CCL3; Ccl4; Cd40; Cd80; Cd86; Ikbke; Ifnb1; Cxcl10; Cxcl9; Cxcl11

Genes and proteins (93): Ly96, Mapk12, Irak1, Nfkb1, Cd80, Jun, Tlr1, Tirap, Tlr9, Stat1, Irak4, Tlr5, Pik3r1, Ticam1, Mapk14, Traf6, Akt2, Ccl5, Tollip, Il12b, Pik3cb, Pik3cg, Traf3, Tlr6, Mapk10, Pik3r5, Ifna2, Chuk, Tbk1, Akt3, Tab2, Nfkbia, Il12a, Tnf, Cd40, Ifnb1, Casp8, Spp1, Ccl3, Tlr2, Cxcl10, Tlr4, Tlr7, Ifna4, Ikbke, Ifna5, Irf7, Map2k4, Il1b, Myd88, Tlr8, Map3k7, Map2k6, Ticam2, Irf3, Il6, Cd86, Mapk3, Pik3cd, Mapk13, IFNA13, Cd14, Ifnar1, Mapk8, Ripk1, Lbp, Irf5, Tab1, Mapk1, Map2k1, Fadd, Map2k2, Ifnar2, Ifna1, Pik3r3, Map3k8, Rac1, Pik3r2, Map2k7, Cxcl9, Tlr3, Akt1, Mapk11, Map2k3, Rela, Ccl4, Ikbkg, Nfkb2, Ikbkb, Fos, Pik3ca, Cxcl11, Mapk9

Metabolites: Imidazoquinolin

Diagram labels: Ubiquitin mediated proteolysis; Inflammatory cytokines; Peptidoglycan(G+); (Mycobacteria); Zymosan (Yeast); DNA; IKK; Chemotactic; MyD88-dependent pathway; (Neutrophil, immature DC,; NK cell); Complement and; Lipopolysaccharide; coagulation cascades; MAPK signaling pathway; biosynthesis; Flagellar assembly; Costimulatory molecules; Specific pathway in pDCs; CpG DNA; MyD88-independent pathway; Cytokine-; Endosome; cytokine receptor; Autocrine / Paracrine; interaction; Jak-STAT signaling pathway
Notes on components:
- LY96: Original kegg element: gene;71;hsa:23643
- Mapk12: Original kegg element: gene;40;hsa:1432 hsa:5600 hsa:5603 hsa:6300
- Irak1: Original kegg element: gene;4;hsa:3654
- Nfkb1: Original kegg element: gene;10;hsa:4790 hsa:4791 hsa:5970
- Cd80: Original kegg element: gene;69;hsa:941
- Jun: Original kegg element: gene;35;hsa:2353 hsa:3725
- IFNA10: Original kegg element: gene;27;hsa:3439 hsa:3440 hsa:3441 hsa:3442 hsa:3443 hsa:3444 hsa:3445 hsa:3446 hsa:3447 hsa:3448 hsa:3449 hsa:3451 hsa:3452
- TLR1: Original kegg element: gene;75;hsa:7096
- Tirap: Original kegg element: gene;83;hsa:114609
- TLR9: Original kegg element: gene;78;hsa:54106
- Stat1: Original kegg element: gene;62;hsa:6772
- Irak4: Original kegg element: gene;5;hsa:51135
- Tlr5: Original kegg element: gene;72;hsa:7100
- Pik3r1: Original kegg element: gene;55;hsa:23533 hsa:5290 hsa:5291 hsa:5293 hsa:5294 hsa:5295 hsa:5296 hsa:8503
- Nfkb1: Original kegg element: gene;14;hsa:4790
- TICAM1: Original kegg element: gene;82;hsa:148022
- IFNA8: Original kegg element: gene;27;hsa:3439 hsa:3440 hsa:3441 hsa:3442 hsa:3443 hsa:3444 hsa:3445 hsa:3446 hsa:3447 hsa:3448 hsa:3449 hsa:3451 hsa:3452
- Mapk14: Original kegg element: gene;40;hsa:1432 hsa:5600 hsa:5603 hsa:6300
- Traf6: Original kegg element: gene;53;hsa:7189
- Akt2: Original kegg element: gene;60;hsa:10000 hsa:207 hsa:208
- Ccl5: Original kegg element: gene;58;hsa:6352
- Tollip: Original kegg element: gene;81;hsa:54472
- Il12b: Original kegg element: gene;45;hsa:3592 hsa:3593
- Pik3cb: Original kegg element: gene;55;hsa:23533 hsa:5290 hsa:5291 hsa:5293 hsa:5294 hsa:5295 hsa:5296 hsa:8503
- Pik3cg: Original kegg element: gene;55;hsa:23533 hsa:5290 hsa:5291 hsa:5293 hsa:5294 hsa:5295 hsa:5296 hsa:8503
- IFNA16: Original kegg element: gene;27;hsa:3439 hsa:3440 hsa:3441 hsa:3442 hsa:3443 hsa:3444 hsa:3445 hsa:3446 hsa:3447 hsa:3448 hsa:3449 hsa:3451 hsa:3452
- Traf3: Original kegg element: gene;16;hsa:7187
- Tlr6: Original kegg element: gene;76;hsa:10333
- Mapk10: Original kegg element: gene;50;hsa:5599 hsa:5601 hsa:5602
- Pik3r5: Original kegg element: gene;55;hsa:23533 hsa:5290 hsa:5291 hsa:5293 hsa:5294 hsa:5295 hsa:5296 hsa:8503
- IFNA2: Original kegg element: gene;27;hsa:3439 hsa:3440 hsa:3441 hsa:3442 hsa:3443 hsa:3444 hsa:3445 hsa:3446 hsa:3447 hsa:3448 hsa:3449 hsa:3451 hsa:3452
- Chuk: Original kegg element: gene;2;hsa:1147
- Tbk1: Original kegg element: gene;52;hsa:29110
- Akt3: Original kegg element: gene;60;hsa:10000 hsa:207 hsa:208
- Map3k7ip2 (Tab2): Original kegg element: gene;61;hsa:23118
- Nfkbia: Original kegg element: gene;64;hsa:4792
- Il12a: Original kegg element: gene;45;hsa:3592 hsa:3593
- IFNA7: Original kegg element: gene;27;hsa:3439 hsa:3440 hsa:3441 hsa:3442 hsa:3443 hsa:3444 hsa:3445 hsa:3446 hsa:3447 hsa:3448 hsa:3449 hsa:3451 hsa:3452
- IFNA21: Original kegg element: gene;27;hsa:3439 hsa:3440 hsa:3441 hsa:3442 hsa:3443 hsa:3444 hsa:3445 hsa:3446 hsa:3447 hsa:3448 hsa:3449 hsa:3451 hsa:3452
- Traf6: Original kegg element: gene;3;hsa:7189
- Tnf: Original kegg element: gene;66;hsa:7124
- Cd40: Original kegg element: gene;29;hsa:958
- IFNA17: Original kegg element: gene;27;hsa:3439 hsa:3440 hsa:3441 hsa:3442 hsa:3443 hsa:3444 hsa:3445 hsa:3446 hsa:3447 hsa:3448 hsa:3449 hsa:3451 hsa:3452
- Ifnb1: Original kegg element: gene;26;hsa:3456
- Casp8: Original kegg element: gene;87;hsa:841
- Tirap: Original kegg element: gene;46;hsa:114609
- Spp1: Original kegg element: gene;15;hsa:6696
- CCL3: Original kegg element: gene;44;hsa:6348
- Tlr2: Original kegg element: gene;70;hsa:7097
- Cxcl10: Original kegg element: gene;25;hsa:3627
- Tlr4: Original kegg element: gene;79;hsa:7099
- IFNA14: Original kegg element: gene;27;hsa:3439 hsa:3440 hsa:3441 hsa:3442 hsa:3443 hsa:3444 hsa:3445 hsa:3446 hsa:3447 hsa:3448 hsa:3449 hsa:3451 hsa:3452
- Tlr7: Original kegg element: gene;39;hsa:51284 hsa:51311
- IFNA4: Original kegg element: gene;27;hsa:3439 hsa:3440 hsa:3441 hsa:3442 hsa:3443 hsa:3444 hsa:3445 hsa:3446 hsa:3447 hsa:3448 hsa:3449 hsa:3451 hsa:3452
- Ikbke: Original kegg element: gene;54;hsa:9641
- IFNA1 (Ifna5): Original kegg element: gene;27;hsa:3439 hsa:3440 hsa:3441 hsa:3442 hsa:3443 hsa:3444 hsa:3445 hsa:3446 hsa:3447 hsa:3448 hsa:3449 hsa:3451 hsa:3452
- Irf7: Original kegg element: gene;20;hsa:3665
- Map2k4: Original kegg element: gene;63;hsa:5609 hsa:6416
- Il1b: Original kegg element: gene;51;hsa:3553
- Myd88: Original kegg element: gene;6;hsa:4615
- Irak1: Original kegg element: gene;41;hsa:3654
- TLR8: Original kegg element: gene;39;hsa:51284 hsa:51311
- Map3k7: Original kegg element: gene;37;hsa:6885
- Map2k6: Original kegg element: gene;65;hsa:5606 hsa:5608
- Ticam2: Original kegg element: gene;80;hsa:353376
- Irf3: Original kegg element: gene;67;hsa:3661
- Chuk: Original kegg element: gene;42;hsa:1147
- Il6: Original kegg element: gene;57;hsa:3569
- Cd86: Original kegg element: gene;28;hsa:942
- Mapk3: Original kegg element: gene;11;hsa:5594 hsa:5595
- Irak4: Original kegg element: gene;86;hsa:51135
- Pik3cd: Original kegg element: gene;55;hsa:23533 hsa:5290 hsa:5291 hsa:5293 hsa:5294 hsa:5295 hsa:5296 hsa:8503
- Mapk13: Original kegg element: gene;40;hsa:1432 hsa:5600 hsa:5603 hsa:6300
- IFNA13: Original kegg element: gene;27;hsa:3439 hsa:3440 hsa:3441 hsa:3442 hsa:3443 hsa:3444 hsa:3445 hsa:3446 hsa:3447 hsa:3448 hsa:3449 hsa:3451 hsa:3452
- Cd14: Original kegg element: gene;84;hsa:929
- Ifnb1: Original kegg element: gene;1;hsa:3456
- Ifnar1: Original kegg element: gene;49;hsa:3454 hsa:3455
- Myd88: Original kegg element: gene;8;hsa:4615
- Mapk8: Original kegg element: gene;50;hsa:5599 hsa:5601 hsa:5602
- Ripk1: Original kegg element: gene;17;hsa:8737
- Lbp: Original kegg element: gene;77;hsa:3929
- Myd88: Original kegg element: gene;7;hsa:4615
- Irf5: Original kegg element: gene;21;hsa:3663
- MAP3K7IP1 (Tab1): Original kegg element: gene;59;hsa:10454
- IL8: Original kegg element: gene;43;hsa:3576
- Mapk1: Original kegg element: gene;11;hsa:5594 hsa:5595
- Map2k1: Original kegg element: gene;12;hsa:5604 hsa:5605
- Fadd: Original kegg element: gene;56;hsa:8772
- Map2k2: Original kegg element: gene;12;hsa:5604 hsa:5605
- IFNAR2: Original kegg element: gene;49;hsa:3454 hsa:3455
- Traf6: Original kegg element: gene;9;hsa:7189
- IFNA5 (Ifna1): Original kegg element: gene;27;hsa:3439 hsa:3440 hsa:3441 hsa:3442 hsa:3443 hsa:3444 hsa:3445 hsa:3446 hsa:3447 hsa:3448 hsa:3449 hsa:3451 hsa:3452
- Pik3r3: Original kegg element: gene;55;hsa:23533 hsa:5290 hsa:5291 hsa:5293 hsa:5294 hsa:5295 hsa:5296 hsa:8503
- Myd88: Original kegg element: gene;47;hsa:4615
- Map3k8: Original kegg element: gene;13;hsa:1326
- Rac1: Original kegg element: gene;48;hsa:5879
- Tlr2: Original kegg element: gene;74;hsa:7097
- Pik3r2: Original kegg element: gene;55;hsa:23533 hsa:5290 hsa:5291 hsa:5293 hsa:5294 hsa:5295 hsa:5296 hsa:8503
- Map2k7: Original kegg element: gene;63;hsa:5609 hsa:6416
- Cxcl9: Original kegg element: gene;24;hsa:4283
- Tlr3: Original kegg element: gene;73;hsa:7098
- IFNA6: Original kegg element: gene;27;hsa:3439 hsa:3440 hsa:3441 hsa:3442 hsa:3443 hsa:3444 hsa:3445 hsa:3446 hsa:3447 hsa:3448 hsa:3449 hsa:3451 hsa:3452
- Akt1: Original kegg element: gene;60;hsa:10000 hsa:207 hsa:208
- Mapk11: Original kegg element: gene;40;hsa:1432 hsa:5600 hsa:5603 hsa:6300
- Map2k3: Original kegg element: gene;65;hsa:5606 hsa:5608
- Rela: Original kegg element: gene;10;hsa:4790 hsa:4791 hsa:5970
- Ccl4: Original kegg element: gene;38;hsa:6351
- Ikbkg: Original kegg element: gene;85;hsa:8517
- Nfkb2: Original kegg element: gene;10;hsa:4790 hsa:4791 hsa:5970
- Ikbkb: Original kegg element: gene;36;hsa:3551
- Fos: Original kegg element: gene;35;hsa:2353 hsa:3725
- PIK3CA: Original kegg element: gene;55;hsa:23533 hsa:5290 hsa:5291 hsa:5293 hsa:5294 hsa:5295 hsa:5296 hsa:8503
- Cxcl11: Original kegg element: gene;23;hsa:6373
- Mapk9: Original kegg element: gene;50;hsa:5599 hsa:5601 hsa:5602